Regulon: Zur regulon
Species: Staphylococcus saprophyticus subsp. saprophyticus ATCC 15305
Database: RegPrecise 3
Biological process: Zinc homeostasis
Effector: Zinc ion, (Zn2+)
Regulator family: FUR
Regulator locus tag: SSP1202
Regulog: Zur - Staphylococcaceae
Regulator type: Transcription factor
Regulation mode: repressor
Size: 9 genes in 7 operons
Method: comparative genomics reconstruction; positions are relative to the first gene's start codon

Regulated operons:
Operon znuC-znuB-zur
  Site: TAATTCGGAAACATTACTATTTA at -66 (score 6.1)
  znuC (SSP1200): Zinc ABC transporter, ATP-binding protein ZnuC
  znuB (SSP1201): Zinc ABC transporter, inner membrane permease protein ZnuB
  zur (SSP1202): Zinc homeostasis transcriptional regulator Zur, Fur family
Operon zinT
  Site: TAAATCGTAACAATTACTATTTA at -36 (score 6.9)
  zinT (SSP0490): Candidate zinc-binding lipoprotein ZinT
Operon SA2203
  Site: TAAATAGTAATTATTACGATTTA at -168 (score 7.3)
  SA2203 (SSP0485): putative MFS family major facilitator transporter
Operon SA0806
  Site: TAAATCGTAATTATTACGATTTA at -40 (score 7.4)
  SA0806 (SSP1830): hypothetical protein
Operon rpsN2
  Site: TAAAACGTAATAATTACGATTTG at -43 (score 6.9)
  rpsN2 (SSP1421): 30S ribosomal protein S14
Operon rpmG2
  Site: TAAAACGTAATAATTACTATTTA at -39 (score 7.1)
  rpmG2 (SSP1422): 50S ribosomal protein L33
Operon znuA
  Site: TTTAACGAAATAATTTCGATTTG at -35 (score 5.2)
  znuA (SSP0388): Zinc ABC transporter, periplasmic-binding protein ZnuA
